LDH in the occurrence and development of liver cancer
Multifaceted roles of lactate dehydrogenase in liver cancer (Review). Hai Jin, et al. Int J Oncol. 2025 Jun;66(6). PMC12118952, F3

Roles of LDH in the occurrence and development of liver cancer. (A) LDH is involved in numerous aspect of metabolic reprogramming of liver cancer: i) Glycolysis: LDH catalyzes the conversion of pyruvate to lactate, which supports the energy metabolism of HCC cells under hypoxic conditions; ii) pentose phosphate pathway: LDH, through NADH, promotes ribosome, regenerates NADH and supports the biosynthetic requirements of cancer cells; iii) redox balance: LDH maintains the redox homeostasis of the tumor microenvironment through lactate metabolism and promotes cancer cell survival. (B) Roles of LDH in the tumor microenvironment of liver cancer are as follows: i) lactate levels increase in the tumor microenvironment, leading to metabolic abnormalities, acidic environment and fibrosis; ii) immunosuppression: LDH regulates T-cell function through lactate metabolism, whereby the accumulation of lactic acid changes the acidic pH of the tumor microenvironment, inhibits the activity of CD8+ T cells, and promotes the recruitment of Tregs and the polarization of tumor-associated macrophages to the M2-like phenotype (77-83); iii) angiogenesis: Lactate promotes the expression of VEGF by activating the HIF-1 α signaling pathway and then induces VEGF-mediated angiogenesis (85,111); iv) fibrosis: Lactate metabolites promote fibroblast activation, leading to tumor-associated fibrosis; and v) cancer cell properties: HCC cells with high LDH expression showed greater proliferative capacity, invasiveness and metastatic capacity (65). HCC, hepatocellular carcinoma; LDH, lactate dehydrogenase; TAM, tumor-associated macrophages; HIC-1α, hypoxia-inducible factor 1α; regulatory T cells, Tregs

Possible Homo sapiens genes, matched automatically to the figure's text: NDUFA13, LDHB, TAM
